Glycan: (Gal)1 (GalNAc)1 (GlcNAc)3 (LFuc)1 (Man)3 (Xyl)1
KEGG glycan G04574

Properties
* Mass: 1757.6
* Composition: (Gal)1 (GalNAc)1 (GlcNAc)3 (LFuc)1 (Man)3 (Xyl)1

Cross-references
* CCSD
* GlyTouCan: G74303AW
* JCGGDB: JCGG-STR011050

References
* Van Kuik JA et al. Primary structure determination of seven novel N-linked carbohydrate chains derived from hemocyanin of Lymnaea stagnalis. 3-O-methyl-D-galactose and N-acetyl-D-galactosamine as constituents of xylose-containing N-linked oligosaccharides in an animal glycoprotein. Eur J Biochem 169:399-411 (1987) PMID:3691499
